Pathway figure: Identification of gene signature and critical pathway associated with childhood-onset type 2 diabetes
Paper: The identification of gene signature and critical pathway associated with childhood-onset type 2 diabetes. Keren Jia, et al. PeerJ. 2019;7:e6343. PMC6368838, F4
Text mining of the figure suggests these Homo sapiens genes: QSER1, EGR1, MRPL35, ZNF420, NKX3-2, WDR83, GMEB2, MZF1, DEAF1, PIK3CG, CHM, RAB10, C14orf119, NAMPT

Caption: The pink and green nodes represent the important genes identified by previous analysis and the transcription factors that have regulatory relationships, respectively. Some important genes were not pictured in the network because they were single node, which means that no transcription factor linked to them. The different colored arrows indicate the genes regulated by different transcription factors, making the results easier to observe.
